MNXR95189: D-arabinitol transport in via proton symporter

Reaction: PMF (MNXM01) [side 1] + D-arabinitol (MNXM1018) [side 1] = PMF (MNXM01) [side 2] + D-arabinitol (MNXM1018) [side 2]
Mass and charge balanced. Transport between compartments.
Compounds:
- PMF (MNXM01; mnx:PMF), H, charge 1, SMILES [H+]
- D-arabinitol (MNXM1018; chebi:18333), C5H12O5, charge 0, SMILES OC[C@@H](O)C(O)[C@H](O)CO

The same reaction in each source database:
- BiGG ABTpp2 (D-arabinitol transport in via proton symporter): H+ [cytosol] + D-Arabitol [cytosol] = H+ [extracellular] + D-Arabitol [extracellular]
- ModelSEED rxn12551 (TRANS-RXNAVI-26524.ce.brachyexp.CPD-355_CPD-355; D-Arabitol transport via proton symport): H+ [outside] + D-Lyxitol [outside] = H+ [inside] + D-Lyxitol [inside]
- VMH ABT_Dt2: h [extracellular] + D-Arabitol [extracellular] => h [cytosol] + D-Arabitol [cytosol]
